1-methylhistidine
Homo sapiens, Comparative Toxicogenomics Database, MeSH C028120

Effects on cell and tissue processes:
- [bufalin affects amino acid metabolic process] which results in decreased abundance of 1-methylhistidine, in A549 Cells (PMID 36924737)
- [[Polystyrenes results in increased abundance of Microplastics] which affects metabolic process] which results in decreased abundance of 1-methylhistidine, in Liver, Epithelial Cells, Cell Line, Transformed (PMID 38065500)
